Pathway figure: Abbreviated pathway of prenol and sterol lipid synthesis in C
Paper: Lipid and Carbohydrate Metabolism in Caenorhabditis elegans. Jennifer L. Watts, et al. Genetics. 2017 Oct;207(2):413-446. PMC5629314, F6
Possible Homo sapiens genes, matched automatically to the figure's text: COQ2, COQ6, COQ5, COQ4, COQ3, MT-TA

Caption: Abbreviated pathway of prenol and sterol lipid synthesis in C. elegans. Substrates are shown in yellow ovals, lipid intermediates are depicted in blue ovals, products are depicted in red ovals, and enzymes are shown in purple ovals. -PP, pyrophosphate.
